Organism: Homo sapiens
Source: HGNC, mainclass

Members (3):
- TFDP1, TFDP2, TFDP3

Category: Transcription factor Dp family